MNXR121321: reaction in the MetaNetX namespace

Reaction: 6-[5-hydroxy-3-oxo-2-(3,5,7-trioxooctanoyl)phenyl]-3,5-dioxohexanoyl-[PKS-acp] = 2-[4,5,7,10-tetrahydroxy-3-(3-oxobutanoyl)anthracen-2-yl]acetyl-[PKS-acp] + 2 H2O
Mass and charge balanced.
Compounds:
- 6-[5-hydroxy-3-oxo-2-(3,5,7-trioxooctanoyl)phenyl]-3,5-dioxohexanoyl-[PKS-acp] (MNXM164368; metacycM:Mithramycin-Intermediate-I), C34H43N3O17PS*2, charge -1, SMILES [*]N[C@@H](COP(=O)([O-])OCC(C)(C)[C@@H](O)C(=O)NCCC(=O)NCCSC(=O)CC(=O)CC(=O)CC1=CC(O)=CC(O)=C1C(=O)CC(=O)CC(=O)CC(C)=O)C([*])=O
- 2-[4,5,7,10-tetrahydroxy-3-(3-oxobutanoyl)anthracen-2-yl]acetyl-[PKS-acp] (MNXM97383; metacycM:CPD-14356), C34H39N3O15PS*2, charge -1, SMILES [*]N[C@@H](COP(=O)([O-])OCC(C)(C)[C@@H](O)C(=O)NCCC(=O)NCCSC(=O)CC1=CC2=C(C(O)=C3C(O)=CC(O)=CC3=C2)C(O)=C1C(=O)CC(C)=O)C([*])=O
- H2O (WATER; mnx:WATER), H2O, charge 0, SMILES [H]O[H]

The same reaction in each source database:
- MetaCyc RXN-18000: 6-[5-hydroxy-3-oxo-2-(3,5,7-trioxooctanoyl)phenyl]-3,5-dioxohexanoyl-[PKS-acp] => 2-[4,5,7,10-tetrahydroxy-3-(3-oxobutanoyl)anthracen-2-yl]acetyl-[PKS-acp] + 2 H2O
- ModelSEED rxn44213: Mithramycin-Intermediate-I = 2 H2O + CPD-14356
